Interplay between the cGAS–STING signaling pathway and pyroptosis
Crosstalk between cGAS–STING signaling and cell death. Ambika M. V. Murthy, et al. Cell Death Differ. 2020 Nov;27(11):2989-3003. PMC7560597, F4

A model that proposes DNA concentration could determine type of DNA sensor and level of innate immune responses required to maintain homeostasis. During low concentration of DNA in the cytosol, cGAS–STING could be activated to drive IFN-mediated immune responses. Whereas, when high concentrations of DNA accumulate in the cytosol, the AIM2 inflammasome could be activated to intensify the innate immune responses by IL-1β release, and pyroptosis mediated by active caspase-1 and gasdermin cleavage. Therefore, IFN release from cGAS–STING activation primes AIM2 inflammasome components as marked by increased expression of AIM2, procaspase-1/11/4/5. Conversely, to prevent hyperactivation of the immune responses, K+ efflux mediated by gasdermin-d cleavage inhibits cGAS, and active caspase-1/11/4/5 can cleave cGAS directly. Red arrows indicate negative regulation, and green arrows indicate positive regulation.

Candidate Homo sapiens genes, from OCR of the figure and alias matching: CGAS, AIM2, IL1B
